Organism: Streptococcus dysgalactiae subsp. equisimilis GGS_124
Source: RegPrecise 3
Regulator type: RNA regulatory element
Size: 4 genes in 1 operons
Method: comparative genomics reconstruction; positions are relative to the first gene's start codon

Regulated operons:
Operon SSU05_0457-SGO_0637-SP_0567-valS
  Element: AATATTAGCAATCAG... at -317 (score 34.4)
  SSU05_0457 (SDEG_1565): Lactoylglutathione lyase and related lyases
  SGO_0637 (SDEG_1564): Ribosomal-protein-serine acetyltransferase (EC 2.3.1.-)
  SP_0567 (SDEG_1563): Shikimate kinase
  valS (SDEG_1562): Valyl-tRNA synthetase (EC 6.1.1.9)

Regulon: T-box(Val) regulon
Biological process: Amino acid metabolism
Effector: Val-tRNA
Regulator family: RF00230
Regulog: T-box(Val) - Streptococcaceae
